SAP4, Sap4p (Saccharomyces cerevisiae S288c)

Lipid-related gene in the LIPID MAPS Proteome Database (LMP007076). Gene ID 852622. UniProt P53036.

Synonyms: -
Function: Associates with the SIT4 phosphatase in a cell cycle dependent manner. May be directly or indirectly involved in SIT4- dependent functions in budding and in normal G1 cyclin expression (By similarity)
Function: Associates with the SIT4 phosphatase in a cell cycle dependent manner. May be directly or indirectly involved in SIT4- dependent functions in budding and in normal G1 cyclin expression (By similarity). {ECO:0000250}.
Ptm: Hyperphosphorylated in the absence of SIT4
Ptm: Hyperphosphorylated in the absence of SIT4. {ECO:0000250}.
Similarity: Belongs to the SAPS family
Similarity: Belongs to the SAPS family. {ECO:0000305}.
GO function: protein serine/threonine phosphatase activity (ISS)
GO process: dephosphorylation (ISS); G1/S transition of mitotic cell cycle (IMP)
GO component: cytoplasm (ISS)
Domains: SAPS